A lipid-related gene of Rattus norvegicus (LIPID MAPS Proteome Database).

EC Number: 2.3.1.97
Summary: catalyzes the transfer of a myristol group to an amino-terminal glycine residue; may play a role in response to cardiac injury [RGD, Feb 2006]
Catalytic Activity: Tetradecanoyl-CoA + glycylpeptide = CoA + N- tetradecanoylglycylpeptide.
Function: Adds a myristoyl group to the N-terminal glycine residue of certain cellular and viral proteins
Similarity: Belongs to the NMT family
Subcellular Location: Cytoplasm .
Reactome pathways: Activation, myristolyation of BID and translocation to mitochondria; Apoptosis; Disease; Diseases associated with visual transduction; Inactivation, recovery and regulation of the phototransduction cascade; Intrinsic Pathway for Apoptosis; Signal Transduction; The phototransduction cascade; Visual phototransduction
GO function: glycylpeptide N-tetradecanoyltransferase activity (IEA); myristoyltransferase activity (IDA)
GO process: in utero embryonic development (IEA); N-terminal protein myristoylation (IEA)
GO component: actin cytoskeleton (IEA); cell junction (IEA); cytoplasm (IEA); plasma membrane (IEA)
Domains: Acyl-CoA N-acyltransferase; Myristoyl-CoA:protein N-myristoyltransferase; Myristoyl-CoA:protein N-myristoyltransferase, C-terminal; Myristoyl-CoA:protein N-myristoyltransferase, N-terminal; Myristoyl-CoA:protein N-myristoyltransferase, conserved site

This is Nmt1, N-myristoyltransferase 1 (Rattus norvegicus).